SRGAP1 (SLIT-ROBO Rho GTPase activating protein 1)
Signalling relations curated in SPIKE. Organism: Homo sapiens.

- Member of: RhoGAPs (family)
- Interacts with: FASLG [PMID 19807924]; CDC42 (IP) [PMID 16189514]; YWHAZ [PMID 15161933]; RHOA (IP) [PMID 16189514]